Regulon: AgaR regulon
Species: Photobacterium profundum SS9
Database: RegPrecise 3
Biological process: N-acetylgalactosamine utilization
Effector: N-acetylgalactosamine-6-phosphate; Galactosamine-6-phosphate
Regulator family: DeoR
Regulator locus tag: PBPRB1036, PBPRB0140
Regulog: AgaR - Vibrionales
Regulator type: Transcription factor
Regulation mode: repressor
Size: 11 genes in 3 operons
Method: comparative genomics reconstruction; positions are relative to the first gene's start codon

Regulated operons:
Operon agaY
  Site: GAAAGG-(14)-AGAAAG at -201 (score 6.6)
  agaY (PBPRB0157): Tagatose-1,6-bisphosphate aldolase AgaY (EC 4.1.2.-)
Operon agaR2-agaZ-agaS-agaV-II-agaW-II-agaE-II-agaF-II-agaA
  Sites: GAAAGG-(16)-TGAAAG at -250 (score 7.3); GAAAGA-(14)-CGTAAG at -39 (score 6.6)
  agaR2 (PBPRB0140): Transcriptional repressor of N-acetylgalactosamine utilization, DeoR family
  agaZ (PBPRB0141): Tagatose-6-phosphate kinase (EC 2.7.1.144)
  agaS (PBPRB0142): Galactosamine-6-phosphate isomerase (EC 5.3.1.-)
  agaV-II (PBPRB0143): PTS system, N-acetylgalactosamine-specific IIB component (EC 2.7.1.69)
  agaW-II (PBPRB0144): PTS system, N-acetylgalactosamine-specific IIC component (EC 2.7.1.69)
  agaE-II (PBPRB0145): PTS system, N-acetylgalactosamine-specific IID component (EC 2.7.1.69)
  agaF-II (PBPRB0146): PTS system, N-acetylgalactosamine- and galactosamine-specific IIA component (EC 2.7.1.69)
  agaA (PBPRB0147): N-acetylgalactosamine-6-phosphate deacetylase (EC 3.5.1.25)
Operon agaR-agaZ
  Sites: GAAAGG-(16)-CGAAAG at -146 (score 7.4); GAAACA-(14)-CGAAAT at -49 (score 7.4)
  agaR (PBPRB1036): Transcriptional repressor of N-acetylgalactosamine utilization, DeoR family
  agaZ (PBPRB1037): Tagatose-6-phosphate kinase (EC 2.7.1.144)
